Oxnad1 (MGI:MGI:1916953)
GO-CAM causal activity model. Organism: Mus musculus.

Other statements:
- Oxnad1 (located in mitochondrion) [high throughput direct assay: PMID 18614015]